a 2-acyl-sn-glycero-3-phosphocholine (cpd39987) in ModelSEED biochemistry

formula C9H19NO7PR, charge 0; SMILES *C(=O)O[C@H](CO)COP(=O)([O-])OCC[N+](C)(C)C

Synonyms: 2-acyl-sn-glycero-3-phosphocholine betaines

ChEBI 57875

Formed in:
- a 1,2-diacyl-sn-glycero-3-phosphocholine + all-trans-retinol--[retinol-binding protein] <=> Retinyl ester + a 2-acyl-sn-glycero-3-phosphocholine + apo--[retinol-binding protein] (rxn49142)
- H2O + a 1,2-diacyl-sn-glycero-3-phosphocholine <=> Carboxylic acid + a 2-acyl-sn-glycero-3-phosphocholine (rxn49217)
- a 1-acyl-sn-glycero-3-phosphocholine <=> a 2-acyl-sn-glycero-3-phosphocholine (rxn49618)
- H2O + CPD-17523 <=> H+ + Palmitate + a 2-acyl-sn-glycero-3-phosphocholine (rxn51191)
- H2O + a 1-(9Z-octadecenoyl)-2-acyl-sn-glycero-3-phosphocholine <=> H+ + Oleate + a 2-acyl-sn-glycero-3-phosphocholine (rxn51431)
- N-(acetyl)-sphing-4-enine + a 1,2-diacyl-sn-glycero-3-phosphocholine <=> a 2-acyl-sn-glycero-3-phosphocholine + 1-O-acyl-N-(acetyl)-sphing-4-enine (rxn51931)
- a 1,2-diacyl-sn-glycero-3-phosphocholine + a 1,2-diacyl-sn-glycero-3-phosphoethanolamine <=> H+ + a 2-acyl-sn-glycero-3-phosphocholine + N-acyl-1,2-diacyl-sn-glycero-3-phosphoethanolamine (rxn52035)
- Diphosphoryl hexaacyl lipid A + CPD-17523 <=> Diphosphoryl heptaacyl lipid A + a 2-acyl-sn-glycero-3-phosphocholine (rxn52360)
- Lipid IV(A) + CPD-17523 <=> lipid IVB + a 2-acyl-sn-glycero-3-phosphocholine (rxn52361)
- CPD-17523 + lipid IIA <=> a 2-acyl-sn-glycero-3-phosphocholine + lipid IIB (rxn52362)
- H2O + 1-hexanoyl-2-acyl-sn-glycero-3-phosphocholine <=> H+ + Hexanoate + a 2-acyl-sn-glycero-3-phosphocholine (rxn53512)
- a 1,2-diacyl-sn-glycero-3-phosphocholine + 1-O-(1Z-alkenyl)-2-acyl-sn-glycero-3-phosphoethanolamine <=> H+ + N-acyl-1-O-(1Z-alkenyl)-2-acyl-sn-glycero-3-phosphoethanolamine + a 2-acyl-sn-glycero-3-phosphocholine (rxn55495)
Consumed in:
- a 2-acyl-sn-glycero-3-phosphocholine + an acyl-CoA <=> CoA + a 1,2-diacyl-sn-glycero-3-phosphocholine (rxn48612)
- 1,2-dihexadecanoyl-sn-glycero-3-phosphocholine + a 2-acyl-sn-glycero-3-phosphocholine <=> CPD-17523 + 2-hexadecanoyl-sn-glycero-3-phosphocholine (rxn51378)
- H2O + a 2-acyl-sn-glycero-3-phosphocholine <=> H+ + Choline + 2-Acyl-sn-glycerol 3-phosphate (rxn51429)
- 2 a 2-acyl-sn-glycero-3-phosphocholine <=> Glycerophosphocholine + a 1,2-diacyl-sn-glycero-3-phosphocholine (rxn51537)
- H2O + a 2-acyl-sn-glycero-3-phosphocholine <=> Carboxylic acid + Glycerophosphocholine (rxn51964)